N-acetylneuraminate lyase (gene NANA, UniProt A1AGB9, HMDBP14199); also called NAL, Neu5Ac lyase, N-acetylneuraminate pyruvate-lyase, N-acetylneuraminic acid aldolase, Sialate lyase, Sialic acid aldolase, Sialic acid lyase

Organism: Escherichia coli APEC O1
EC: 4.1.3.3
Specific function: Catalyzes the reversible aldol cleavage of N-acetylneuraminic acid (sialic acid; Neu5Ac) to form pyruvate and N-acetylmannosamine (ManNAc) via a Schiff base intermediate.
Domains: DHDPS (PF00701)

Reactions:
reaction R01811 (experimental data)

Associated metabolites:
Schiff base

Pathways:
Amino sugar and nucleotide sugar metabolism (map00520); N-acetylneuraminate degradation

Gene Ontology:
Biological process: N-acetylneuraminate catabolic process; carbohydrate metabolic process
Cellular component: cytoplasm
Molecular function: N-acetylneuraminate lyase activity

References:
PMID 17293413